A compound

Properties:
  Formula: C6H12O8S
  Exact mass: 244.0253
  Mol weight: 244.22

Reactions:
  Sulfoquinovosyldiacylglycerol + H2O <=> this compound + 1,2-Diacyl-sn-glycerol (R11543, EC 3.2.1.199)
  this compound <=> 6-Sulfo-beta-D-quinovose (R12314, EC 5.1.3.43)
  this compound + NAD+ <=> 6-Deoxy-6-sulfo-D-glucono-1,5-lactone + NADH + H+ (R13567, EC 1.1.1.390)
  this compound + Reduced FMN + Oxygen <=> 6-Dehydro-D-glucose + FMN + Sulfite + H2O (R13569, EC 1.14.14.181)

Pathways:
  Sulfoquinovose metabolism (map00566)
  Metabolic pathways (map01100)

Modules:
  Sulfoquinovose degradation, sulfoglycolytic Entner-Doudoroff pathway, sulfoquinovose => (S)-3-sulfolactate (M01050)
  Sulfoquinovose degradation, sulfoquinovose => glucose (M01051)

Name of this compound: 6-Sulfo-alpha-D-quinovose
KEGG compound C22077
Also called: alpha-Sulfoquinovose; 6-Deoxy-6-sulfo-alpha-D-glucopyranose

Cross-references:
  PubChem: 384585136
  PDB-CCD: R7R[PDBj]
